Drug: Elinzanetant (USAN/INN)
KEGG drug D12123
Also called: Lynkuet (TN)

Properties
* Formula: C33H35F7N4O3
* Exact mass: 668.2597
* Mol weight: 668.64

Efficacy
* Neurokinin receptor antagonist

Targets
* TACR1 (NK1R)
* TACR3 (NK3R)

Pathways of the targets
* Neuroactive ligand-receptor interaction (hsa04080)
* Neuroactive ligand signaling (hsa04082)

Metabolism
* Enzyme: CYP3A4

Class
* Metabolizing enzyme substrate
* DG01633  CYP3A/CYP3A4 substrate
* DG02913  CYP3A4 substrate

Classification
* Anatomical Therapeutic Chemical (ATC) classification > G GENITO URINARY SYSTEM AND SEX HORMONES > G02 OTHER GYNECOLOGICALS > G02C OTHER GYNECOLOGICALS > G02CX Other gynecologicals > G02CX07 Elinzanetant
* Drug groups > Metabolizing enzyme substrate > DG01633  CYP3A/CYP3A4 substrate > DG02913  CYP3A4 substrate
* Target-based classification of drugs > G Protein-coupled receptors > Rhodopsin family > Tachykinin > TACR1 (NK1R)
* Target-based classification of drugs > G Protein-coupled receptors > Rhodopsin family > Tachykinin > TACR3 (NK3R)
* New drug approvals in the USA [br08319.html] > New molecular entities and new therapeutic biological products
* New drug approvals in Europe [br08329.html] > European public assessment reports (EPAR) authorised medicine
* New drug approvals in the USA, Europe and Japan [br08328.html] > Approval dates by FDA, EMA and PMDA
* Drug metabolizing enzymes and transporters [br08309.html] > Drug metabolizing enzymes

Comment
* Treatment of hot flashes and the vasomotor symptoms of menopause
* ATC code: G02CX07

Cross-references
* CAS: 929046-33-3
* PubChem: 497620536
